uncharacterized protein
KEGG ortholog K07125

Functional classification:
  KEGG Orthology (KO) > Not Included in Pathway or Brite > Poorly characterized > Function unknown

Cross-references:
  COG: COG2166
